A drug

Properties:
* Formula: C33H40N2O9
* Exact mass: 608.2734
* Mol weight: 608.68
* Source: Rauvolfia serpentina

Efficacy:
* Antihypertensive, Antipsychotic, Vesicular monoamine transporter inhibitor

Targets:
* SLC18A1 (VMAT1)
* SLC18A2 (VMAT2)

Pathways of the targets:
* Synaptic vesicle cycle (hsa04721)
* Serotonergic synapse (hsa04726)
* Dopaminergic synapse (hsa04728)

Interactions:
* Transporter inhibition: ABCC2

Class:
* Cardiovascular agent
* DG01738  Centrally-acting antiadrenergic
* DG01737  Rauwolfia alkaloid
* DG01617  Catecholamine synthesis inhibitors
* Transporter inhibitor
* DG02867  ABCC2 inhibitor

The drug described above: Reserpine (JP19/USP/INN)
KEGG drug D00197
Also called: Apoplon (TN); Serpalan (TN)

Classification:
* Anatomical Therapeutic Chemical (ATC) classification > C CARDIOVASCULAR SYSTEM > C02 ANTIHYPERTENSIVES > C02A ANTIADRENERGIC AGENTS, CENTRALLY ACTING > C02AA Rauwolfia alkaloids > C02AA02 Reserpine
* Drug groups > Cardiovascular agent > DG01738  Centrally-acting antiadrenergic > DG01737  Rauwolfia alkaloid
* Drug groups > Cardiovascular agent > DG01617  Catecholamine synthesis inhibitors
* Drug groups > Transporter inhibitor > DG02867  ABCC2 inhibitor
* Target-based classification of drugs > Transporters > Solute carrier family > SLC18 > SLC18A1 (VMAT1)
* Target-based classification of drugs > Transporters > Solute carrier family > SLC18 > SLC18A2 (VMAT2)
* Drugs listed in the Japanese Pharmacopoeia > Chemicals
* Drug metabolizing enzymes and transporters [br08309.html] > Drug transporters

Comment:
* Rauwolfia alkaloid
* Same as: C06539
* ATC code: C02AA02

Cross-references:
* CAS: 50-55-5
* PubChem: 7847265
* ChEBI: 28487
* PDB-CCD: YHR[PDBj]
* LigandBox: D00197
* NIKKAJI: J1.359E
